UDP-α-D-glucose biosynthesis

Organism: Escherichia coli K-12 MG1655
Source: EcoCyc 27.1

Identifier: PWY-7343
Synonyms: UDP-D-glucose biosynthesis
Pathway class: UDP-sugar Biosynthesis
Part of: colanic acid building blocks biosynthesis
Linked pathways: UDP-α-D-glucose -> galactose degradation I (Leloir pathway) -> UDP-α-D-galactose biosynthesis -> UDP-α-D-glucuronate biosynthesis (from UDP-glucose) -> trehalose biosynthesis I -> lipid A-core biosynthesis (E. coli K-12)
Evidence: experimental
References: PMID 4284510

Steps:
1. D-glucopyranose 6-phosphate <=> α-D-glucopyranose 1-phosphate (EC 5.4.2.2; PHOSPHOGLUCMUT-RXN)
   enzyme: phosphoglucomutase, encoded by pgm (b0688); cofactors: Mg2+; activated by L-cysteine, α-glucose 1,6-bisphosphate; inhibited by GTP (noncompetitive), coenzyme A (noncompetitive), dTDP (noncompetitive), α-glucose 1,6-bisphosphate (competitive), Cu+, Fe2+, p-chloromercuribenzoate, Be2+, acetyl-CoA (noncompetitive), α-D-glucopyranose 1-phosphate (competitive), Mn2+, Al3+; Km α-D-glucopyranose 1-phosphate 60 µM; evidence: experimental, PMID 14216423, 4563765. Note: The enzyme is dependent on the presence of α-D-glucose 1,6-bisphosphate for activity [PMID 14216423].
2. H+ + α-D-glucopyranose 1-phosphate + UTP <=> UDP-α-D-glucose + diphosphate (EC 2.7.7.64, 2.7.7.9; GLUC1PURIDYLTRANS-RXN)
   enzyme: UTP—glucose-1-phosphate uridylyltransferase, encoded by galU (b1236); cofactors: Mg2+; Km diphosphate 130 µM, UTP 70 µM, α-D-glucopyranose 1-phosphate 12 µM, UDP-α-D-glucose 710 µM, diphosphate 530 µM, UTP 230 µM, α-D-glucopyranose 1-phosphate 150 µM, α-D-glucopyranose 1-phosphate 10 µM, UTP 29 µM, α-D-glucopyranose 1-phosphate 48 µM; evidence: experimental, PMID 8169209, 13895791, 4284510, 7961613, 15113697, 26617591. Note: In vitro, the reaction is reversible with an equilibrium constant of 5.0, i.e. degradation of UDP-glucose is favored [PMID 4284510]. However, the concentration of pyrophosphate in vivo is low, and thus the reaction proceeds in the direction of UDP-glucose formation.

Genes (2): pgm, galU
